MNXR184896: N-terminal E2 ubiquitin-conjugating enzyme

Reaction: S-ubiquitinyl-UAP-E1-L-cysteine + N-Terminal amino acid = H(+) + an [L-cysteine desulfurase] + N-terminal-ubiquitinyl-proteins
Mass and charge balanced.
Compounds:
- S-ubiquitinyl-UAP-E1-L-cysteine (MNXM1091381; seedM:cpd36307), C5H9N2O2S*3, charge 2, SMILES [*][NH2+]CC(=O)SC[C@H]([NH2+][*])C([*])=O
- N-Terminal amino acid (MNXM729030; keggC:C01076), C2H3NO*2, charge 0, SMILES [*]C(=O)[C@H]([*])N
- H(+) (MNXM1; mnx:PROTON), H, charge 1, SMILES [H+]
- an [L-cysteine desulfurase] (MNXM6308; metacycM:L-Cysteine-Desulfurases), C3H5NOS*2, charge 0, SMILES [*]N[C@@H](CS)C([*])=O
- N-terminal-ubiquitinyl-proteins (MNXM744331; seedM:cpd36980), C4H6N2O2*3, charge 1, SMILES [*][NH2+]CC(=O)N[C@@H]([*])C([*])=O
EC numbers: 2.3.2.25 (N-terminal E2 ubiquitin-conjugating enzyme)

The same reaction in each source database:
- ModelSEED rxn42981: N-Terminal amino acid + S-ubiquitinyl-UAP-E1-L-cysteine = L-Cysteine-Desulfurases + N-terminal-ubiquitinyl-proteins
